RPL22 (Homo sapiens): relations recorded in Comparative Toxicogenomics Database
Pathway Commons computed the links between genes from records about chemicals. Many just mean that two genes share a chemical or a treatment in the cited papers.

RPL22 has its expression controlled by FGF2 [PMID 37664457]; NOG [PMID 27188386].
RPL22 has its state changed by AQP7 [PMID 11972053, 32406909]; AQP9 [PMID 11972053, 19341753, 32406909]; AS3MT [PMID 28537708, 32406909]; CTSL [PMID 23968587, 32406909]; GSTO1 [PMID 16930657, 32406909]; OGA; PNP [PMID 12928150, 19248796, 32406909]; SLCO1B1 [PMID 16479312, 32406909].
RPL22 is affected by 2,3,7,8-tetrachlorodibenzodioxine [PMID 28681081]; 2,4-dibromophenyl 2,4,6-tribromophenyl ether [PMID 31675489]; 2-amino-14,16-dimethyloctadecan-3-ol [PMID 32044396]; 4,4'-sulfonyldiphenol [PMID 34186270]; 5-aza-2'-deoxycytidine [PMID 17630775]; Arsenic Trioxide [PMID 25419056]; Bisphenol B [PMID 34186270]; acrolein [PMID 32845096]; arsenite(3-) [PMID 32406909]; azoxystrobin [PMID 33512557]; benzo[a]pyrene [PMID 27901495]; beryllium sulfate [PMID 16314022]; bisphenol A [PMID 25047013, 25181051, 30903817, 31675489, 33243503, 34186270 and 2 more]; bisphenol F [PMID 34186270]; cadmium atom [PMID 24376830]; chloropicrin [PMID 26352163, 28476498]; dicrotophos [PMID 28302478]; disodium selenite [PMID 18175754]; dorsomorphin [PMID 27188386]; enzyme inhibitor [PMID 23301498]; folic acid [PMID 21867686]; ivermectin [PMID 32959892]; ozone [PMID 32845096]; paracetamol [PMID 22230336, 33387578]; phenylmercury acetate [PMID 26272509, 27188386].
RPL22 is affected by picoxystrobin [PMID 33512557]; pyrimidifen [PMID 33512557]; ribonucleotide; rotenone [PMID 33512557]; sodium arsenite [PMID 30528433]; uranium atom [PMID 15672453]; valproic acid [PMID 23527032, 25979313].
RPL22 is in a complex with AHRR; G3BP1.